Organism: Homo sapiens

Regulation collected from pathway and interaction resources:
- Binding partners, no direction known: CFP [HuRI, IntAct; PMID 32296183]; PITX1 [HuRI, IntAct; PMID 24722188, 32296183]; TEKT3 [HuRI, IntAct; PMID 32296183]; TSC1 [HuRI, IntAct; PMID 32296183, 32814053]; UBQLN4 [HPRD, SPIKE; PMID 16713569]; ZBTB32 [HuRI, IntAct; PMID 32296183]

Intercellular roles and location: intracellular

Target: SPAG8
Identifier: Q99932
Protein name: Sperm-associated antigen 8